SEED subsystem: Zinc resistance

Leonhartsberger, S., Huber, A., Lottspeich, F., and Bock, A. 2001. The hydH/G Genes from Escherichia coli code for a zinc and lead responsive two-component regulatory system. J. Mol. Biol. 307: 93-105.

Lee, L. J., Barrett, J. A., and Poole, R. K. 2005. Genome-wide transcriptional response of chemostat-cultured Escherichia coli to zinc. J. Bacteriol. 187: 1124-1134.